SynGO synapse annotation of Wasf2
Organism: Mus musculus
Type: Gene Ontology causal activity model
Rationale: Expression of dominant-negative WAVE2 proline-rich region decreases spine density and size in primary hippocampal neurons (14 DIV). 30/8/2017 Pim - No experimental reference made to actin and WAVE2 made. Is implied by the authors in results and discussion.. Experimental description: 25/9/2017 Pim - "Cultured hippocampal neurons were prepared from embryonic day 18 (E18) rat brain as described previously" - Species of dom.neg. WAVE2 not stated in the paper. Authors contacted in email dd. 25/9/2017 ([e-mail address]). Kim replied: "Dear Pim van Nierop, Thanks much for your message. I contacted the first author of the paper, Jeonghoon Choi, who is now in USA, and heard that it is highly likely to be mouse rather than rat. But he was not 100% sure, although mice and rats share 100% aa identity in this segment of the WAVE protein. If you want, we can try to find the cDNA and sequence it. I am very sorry for not being able to be more clear at this moment. Best wishes, Eunjoon" And: "Dear Pim, Thanks for your message. I guess we are more comfortable with mouse because it is much more likely to be mouse (i.e. > 90%). Best wishes, Eunjoon" - Decission: I have selected mouse.
Gene products: Wasf2

Annotated activities:
1. activity of Wasf2 [cell-based assay, confocal microscopy, over expression analysis: PMID 15673667]
   part of: postsynapse organization (occurs in hippocampal formation) [PMID 15673667]